IL8- and CXCR1-mediated signaling events (part 3 of 3)
Source: NCI Pathway Interaction Database, through Pathway Commons. Organism: Homo sapiens.
These relations were computed from reaction records, so a cited paper may support only one of the underlying steps.

Relations between its molecules:
- Each of PLCB1, PLCB2, PLCB3 changes the state of ARFGAP1 [PMID 1319997, 1708307, 2558572, 3144974, 8125934, 8316840 and 21 more]; CALM1, CALM2, CALM3 [PMID 1319997, 1708307, 2558572, 3144974, 8125934, 8316840 and 23 more]; CHN2 [PMID 1319997, 1708307, 2558572, 3144974, 8125934, 8316840 and 21 more]; HRAS [PMID 1319997, 1379346, 1708307, 2558572, 3144974, 7637786 and 51 more]; KRAS [PMID 1319997, 1708307, 2558572, 3144974, 8125934, 8316840 and 23 more]; NFATC2 [PMID 1319997, 1708307, 2558572, 3144974, 8125934, 8316840 and 21 more]; NRAS [PMID 1319997, 1379346, 1708307, 2558572, 3144974, 8125934 and 31 more]; PRKCA [PMID 1319997, 1333955, 1374290, 1376928, 1599430, 1644792 and 68 more]; PRKCB [PMID 1319997, 1333955, 1374290, 1376928, 1599430, 1644792 and 60 more]; PRKCD [PMID 1319997, 1333955, 1374290, 1376928, 1599430, 1644792 and 69 more]; PRKCE [PMID 1319997, 1333955, 1374290, 1376928, 1599430, 1644792 and 60 more]; PRKCG [PMID 1319997, 1333955, 1374290, 1376928, 1599430, 1644792 and 51 more]; PRKCH [PMID 1319997, 1333955, 1374290, 1376928, 1599430, 1644792 and 48 more]; PRKCQ [PMID 1319997, 1333955, 1374290, 1376928, 1599430, 1644792 and 62 more]; PRRT2 [PMID 1319997, 1708307, 2558572, 3144974, 8125934, 8316840 and 22 more]; RASGRP1 [PMID 1319997, 1333955, 1374290, 1376928, 1599430, 1644792 and 63 more]; RASGRP2 [PMID 1319997, 1333955, 1374290, 1376928, 1599430, 1644792 and 57 more]; RRAS [PMID 1319997, 1708307, 2558572, 3144974, 8125934, 8316840 and 29 more]; TRPC3 [PMID 1319997, 1333955, 1374290, 1376928, 1599430, 1644792 and 58 more].
- PLCG1 changes the state of ARFGAP1 [PMID 1319997, 1708307, 2558572, 3144974, 8125934, 8316840 and 23 more]; CALM1, CALM2, CALM3 [PMID 1319997, 1708307, 2558572, 3144974, 8125934, 8316840 and 25 more]; CHN2 [PMID 1319997, 1708307, 2558572, 3144974, 8125934, 8316840 and 23 more]; HRAS [PMID 1319997, 1379346, 1708307, 2558572, 3144974, 7637786 and 53 more]; KRAS [PMID 1319997, 1708307, 2558572, 3144974, 8125934, 8316840 and 25 more]; NFATC2 [PMID 1319997, 1708307, 2558572, 3144974, 8125934, 8316840 and 23 more]; NRAS [PMID 1319997, 1379346, 1708307, 2558572, 3144974, 8125934 and 33 more]; PRKCA [PMID 1319997, 1333955, 1644792, 1708307, 2550068, 2558572 and 62 more]; PRKCB [PMID 1319997, 1333955, 1644792, 1708307, 2550068, 2558572 and 54 more]; PRKCD [PMID 1319997, 1333955, 1644792, 1708307, 2550068, 2558572 and 63 more]; PRKCE [PMID 1319997, 1333955, 1644792, 1708307, 2550068, 2558572 and 54 more]; PRKCG [PMID 1319997, 1333955, 1644792, 1708307, 2550068, 2558572 and 45 more]; PRKCH [PMID 1319997, 1333955, 1644792, 1708307, 2550068, 2558572 and 42 more]; PRKCQ [PMID 1319997, 1333955, 1644792, 1708307, 2550068, 2558572 and 56 more]; PRRT2 [PMID 1319997, 1708307, 2558572, 3144974, 8125934, 8316840 and 24 more]; RASGRP1 [PMID 1319997, 1333955, 1644792, 1708307, 2550068, 2558572 and 57 more]; RASGRP2 [PMID 1319997, 1333955, 1644792, 1708307, 2550068, 2558572 and 51 more]; RRAS [PMID 1319997, 1708307, 2558572, 3144974, 8125934, 8316840 and 31 more]; TRPC3 [PMID 1319997, 1333955, 1644792, 1708307, 2550068, 2558572 and 52 more].
- PLCG2 changes the state of ARFGAP1 [PMID 1319997, 1708307, 2558572, 3144974, 8125934, 8316840 and 21 more]; CALM1, CALM2, CALM3 [PMID 1319997, 1708307, 2558572, 3144974, 8125934, 8316840 and 23 more]; CHN2 [PMID 1319997, 1708307, 2558572, 3144974, 8125934, 8316840 and 21 more]; HRAS [PMID 1319997, 1379346, 1708307, 2558572, 3144974, 7637786 and 51 more]; KRAS [PMID 1319997, 1708307, 2558572, 3144974, 8125934, 8316840 and 23 more]; NFATC2 [PMID 1319997, 1708307, 2558572, 3144974, 8125934, 8316840 and 21 more]; NRAS [PMID 1319997, 1379346, 1708307, 2558572, 3144974, 8125934 and 31 more]; PRKCA [PMID 1319997, 1333955, 1334462, 1374290, 1376928, 1599430 and 71 more]; PRKCB [PMID 1319997, 1333955, 1334462, 1374290, 1376928, 1599430 and 63 more]; PRKCD [PMID 1319997, 1333955, 1334462, 1374290, 1376928, 1599430 and 72 more]; PRKCE [PMID 1319997, 1333955, 1334462, 1374290, 1376928, 1599430 and 63 more]; PRKCG [PMID 1319997, 1333955, 1374290, 1376928, 1599430, 1644792 and 51 more]; PRKCH [PMID 1319997, 1333955, 1374290, 1376928, 1599430, 1644792 and 48 more]; PRKCQ [PMID 1319997, 1333955, 1334462, 1374290, 1376928, 1599430 and 65 more]; PRRT2 [PMID 1319997, 1708307, 2558572, 3144974, 8125934, 8316840 and 22 more]; RASGRP1 [PMID 1319997, 1333955, 1334462, 1374290, 1376928, 1599430 and 66 more]; RASGRP2 [PMID 1319997, 1333955, 1334462, 1374290, 1376928, 1599430 and 60 more]; RRAS [PMID 1319997, 1708307, 2558572, 3144974, 8125934, 8316840 and 29 more]; TRPC3 [PMID 1319997, 1333955, 1334462, 1374290, 1376928, 1599430 and 61 more].
- PRKCA changes the state of PLD1 [PMID 7812007, 8692878, 9989263, 10441128, 10747870, 12429840].
- Each of PRKCB, PRKCG changes the state of PLD1 [PMID 7812007, 8692878, 10747870].
- RAB5A changes the state of ARRB1, ARRB2, CXCL8 [PMID 8702597, 9726994, 10196223, 10347185, 10623425, 12411301 and 3 more]; CXCR1 [PMID 8702597, 9726994, 10347185, 10623425, 12626541, 15028716].
- SOS1 changes the state of ABI1, BRK1, CYFIP2, NCKAP1, WASF2 [PMID 1374684, 1381348, 1652056, 2466336, 2833705, 7543144 and 159 more]; ABI2, WASF1 [PMID 1374684, 1381348, 1652056, 2466336, 2833705, 7543144 and 151 more]; ADAP1 [PMID 1652056, 7982920, 8052307, 9029085, 9307042, 9593664 and 24 more]; AKT1 [PMID 1374684, 1381348, 1652056, 2466336, 2833705, 7543144 and 193 more]; AKT2 [PMID 1374684, 1381348, 1652056, 2466336, 2833705, 7543144 and 149 more]; AKT3 [PMID 1374684, 1381348, 1652056, 2466336, 2833705, 7543144 and 144 more]; APC, ARHGEF4 [PMID 1652056, 7982920, 8052307, 9029085, 9307042, 9593664 and 24 more]; ARAP3 [PMID 1652056, 7982920, 8052307, 9029085, 9307042, 9593664 and 24 more]; ARF6 [PMID 1652056, 7982920, 8052307, 9029085, 9307042, 9593664 and 27 more]; BTK [PMID 1374684, 1381348, 1652056, 2466336, 2833705, 7518558 and 152 more]; CYTH1 [PMID 1652056, 7982920, 8052307, 9029085, 9072969, 9307042 and 25 more]; CYTH2 [PMID 1652056, 7982920, 8052307, 9029085, 9072969, 9307042 and 27 more]; CYTH3 [PMID 1652056, 7982920, 8052307, 9029085, 9072969, 9307042 and 28 more]; DOK1 [PMID 1652056, 7982920, 8052307, 9029085, 9307042, 9593664 and 26 more]; GAB1 [PMID 1374684, 1381348, 1652056, 2466336, 2833705, 7543144 and 147 more]; GSN [PMID 1652056, 7982920, 8052307, 8744948, 9029085, 9307042 and 24 more]; HRAS [PMID 1371879, 1377053, 1379346, 1460037, 1532814, 1549362 and 261 more]; ITK [PMID 1652056, 7518558, 7982920, 8052307, 8629002, 8630736 and 29 more]; MTOR [PMID 1614535, 1652056, 7982920, 8052307, 9029085, 9307042 and 30 more]; PDPK1 [PMID 1374684, 1381348, 1652056, 2466336, 2833705, 7543144 and 146 more]; PIK3CA [PMID 1375946, 1381348, 1652056, 1718989, 7499247, 7513258 and 55 more]; RAC1 [PMID 1374684, 1381348, 1652056, 2466336, 2833705, 7479768 and 369 more]; SGK1 [PMID 1652056, 7982920, 8052307, 9029085, 9307042, 9593664 and 25 more]; VAV2 [PMID 1374684, 1381348, 1652056, 2466336, 2833705, 7543144 and 145 more].
- SRC changes the state of ABI1 [PMID 1374684, 1381348, 1652056, 2466336, 2833705, 7543144 and 163 more]; ABI2 [PMID 1374684, 1381348, 1652056, 2466336, 2833705, 7543144 and 151 more]; ADAP1 [PMID 1652056, 7982920, 8052307, 9029085, 9307042, 9593664 and 24 more]; AKT1 [PMID 1374684, 1381348, 1652056, 2466336, 2833705, 7543144 and 192 more]; AKT2 [PMID 1374684, 1381348, 1652056, 2466336, 2833705, 7543144 and 152 more]; AKT3 [PMID 1374684, 1381348, 1652056, 2466336, 2833705, 7543144 and 147 more]; APC [PMID 1652056, 7982920, 8052307, 9029085, 9307042, 9593664 and 24 more]; ARAP3 [PMID 1652056, 7982920, 8052307, 9029085, 9307042, 9593664 and 24 more]; ARF6 [PMID 1652056, 7982920, 8052307, 9029085, 9307042, 9417041 and 39 more]; ARFGAP1 [PMID 1708307, 8125934, 8316840, 8903320, 9115251, 9388229 and 14 more]; ARHGEF4 [PMID 1652056, 7982920, 8052307, 9029085, 9307042, 9593664 and 25 more]; BRK1, CYFIP2, NCKAP1, WASF2 [PMID 1374684, 1381348, 1652056, 2466336, 2833705, 7543144 and 159 more]; BTK [PMID 1374684, 1381348, 1652056, 2466336, 2833705, 7543144 and 159 more]; CALM1, CALM2, CALM3 [PMID 1708307, 8125934, 8316840, 8639568, 8903320, 9115251 and 21 more]; CHN2 [PMID 1708307, 8125934, 8316840, 8903320, 9115251, 9398617 and 15 more]; CYTH1 [PMID 1652056, 7982920, 8052307, 9029085, 9072969, 9307042 and 25 more]; CYTH2 [PMID 1652056, 7982920, 8052307, 9029085, 9072969, 9307042 and 27 more]; CYTH3 [PMID 1652056, 7982920, 8052307, 9029085, 9072969, 9307042 and 28 more]; DOK1 [PMID 1652056, 7982920, 8052307, 9029085, 9307042, 9593664 and 47 more]; EPS8 [PMID 1652056, 7982920, 8052307, 9029085, 9307042, 9593664 and 52 more]; GAB1 [PMID 1374684, 1381348, 1652056, 2466336, 2833705, 7543144 and 202 more]; GSN [PMID 1652056, 7982920, 8052307, 8744948, 9029085, 9307042 and 27 more]; HRAS [PMID 1379346, 1549362, 1604323, 1652056, 1708307, 2116237 and 169 more]; ITK [PMID 1374684, 1381348, 1652056, 2466336, 2833705, 7543144 and 147 more]; KRAS [PMID 1604323, 1708307, 7542586, 7898932, 8125934, 8223433 and 82 more]; MTOR [PMID 1652056, 7982920, 8052307, 9029085, 9307042, 9593664 and 27 more]; NFATC2 [PMID 1708307, 8125934, 8316840, 8903320, 9115251, 9398617 and 14 more]; NRAS [PMID 1379346, 1604323, 1708307, 7542586, 7898932, 8125934 and 87 more]; PDPK1 [PMID 1374684, 1381348, 1652056, 2466336, 2833705, 7543144 and 154 more]; PIK3CA [PMID 1652056, 7982920, 8052307, 9029085, 9307042, 9593664 and 35 more].
- SRC changes the state of PRKCA [PMID 1334462, 1708307, 2196173, 8125934, 8316840, 8319594 and 26 more]; PRKCB [PMID 1334462, 1708307, 2196173, 8125934, 8316840, 8319594 and 20 more]; PRKCD [PMID 1334462, 1708307, 2196173, 7499357, 7935392, 8125934 and 103 more]; PRKCE [PMID 1334462, 1708307, 2196173, 7737351, 8125934, 8316840 and 25 more]; PRKCG [PMID 1708307, 8125934, 8316840, 8319594, 8903320, 9115251 and 16 more]; PRKCH [PMID 1708307, 8125934, 8316840, 8319594, 8903320, 9115251 and 14 more]; PRKCQ [PMID 1334462, 1708307, 2196173, 3919143, 8125934, 8316840 and 27 more]; PRRT2 [PMID 1708307, 8125934, 8316840, 8903320, 9115251, 9398617 and 15 more]; RAC1 [PMID 1374684, 1381348, 1652056, 2466336, 2833705, 7479768 and 323 more]; RASGRP1 [PMID 1334462, 1708307, 2196173, 8125934, 8316840, 8903320 and 21 more]; RASGRP2 [PMID 1334462, 1708307, 2196173, 8125934, 8316840, 8903320 and 21 more]; RRAS [PMID 1708307, 7997267, 8125934, 8316840, 8903320, 9032297 and 29 more]; SGK1 [PMID 1652056, 7982920, 8052307, 9029085, 9307042, 9593664 and 25 more]; SOS1 [PMID 1374684, 1381348, 1652056, 2466336, 2833705, 7543144 and 167 more]; TRPC3 [PMID 1334462, 1708307, 2196173, 8125934, 8316840, 8903320 and 19 more]; VAV2 [PMID 1374684, 1381348, 1652056, 2466336, 2833705, 7543144 and 164 more]; WASF1 [PMID 1374684, 1381348, 1652056, 2466336, 2833705, 7543144 and 152 more].
- SYK changes the state of ARFGAP1 [PMID 1319997, 1708307, 2558572, 3144974, 8125934, 8316840 and 21 more]; CALM1, CALM2, CALM3 [PMID 1319997, 1708307, 2558572, 3144974, 8125934, 8316840 and 23 more]; CHN2 [PMID 1319997, 1708307, 2558572, 3144974, 8125934, 8316840 and 21 more]; HRAS [PMID 1319997, 1379346, 1708307, 2558572, 3144974, 7637786 and 51 more]; KRAS [PMID 1319997, 1708307, 2558572, 3144974, 8125934, 8316840 and 27 more]; NFATC2 [PMID 1319997, 1708307, 2558572, 3144974, 8125934, 8316840 and 21 more]; NRAS [PMID 1319997, 1379346, 1708307, 2558572, 3144974, 8125934 and 31 more]; PRKCA [PMID 1319997, 1374290, 1376928, 1599430, 1705565, 1708307 and 48 more]; PRKCB [PMID 1319997, 1374290, 1376928, 1599430, 1705565, 1708307 and 39 more]; PRKCD [PMID 1319997, 1374290, 1376928, 1599430, 1705565, 1708307 and 38 more]; PRKCE [PMID 1319997, 1374290, 1376928, 1599430, 1705565, 1708307 and 38 more]; PRKCG [PMID 1319997, 1374290, 1376928, 1599430, 1705565, 1708307 and 35 more]; PRKCH [PMID 1319997, 1374290, 1376928, 1599430, 1705565, 1708307 and 32 more]; PRKCQ [PMID 1319997, 1374290, 1376928, 1599430, 1705565, 1708307 and 38 more]; PRRT2 [PMID 1319997, 1708307, 2558572, 3144974, 8125934, 8316840 and 22 more]; RASGRP1 [PMID 1319997, 1374290, 1376928, 1599430, 1705565, 1708307 and 40 more]; RASGRP2 [PMID 1319997, 1374290, 1376928, 1599430, 1705565, 1708307 and 34 more]; RRAS [PMID 1319997, 1708307, 2558572, 3144974, 8125934, 8316840 and 29 more]; TRPC3 [PMID 1319997, 1374290, 1376928, 1599430, 1705565, 1708307 and 36 more].
- TRPC3 changes the state of PRKCA [PMID 1309948, 1883394, 2457808, 2844759, 5961668, 6218823 and 82 more]; PRKCB [PMID 1309948, 1883394, 2457808, 2844759, 5961668, 6218823 and 76 more]; PRKCG [PMID 1883394, 8125934, 9296496, 9846481, 10677043, 11287959 and 12 more].
- VAV1 changes the state of ABI1 [PMID 1372019, 1374684, 1381348, 1652056, 2466336, 2833705 and 168 more]; ABI2, WASF1 [PMID 1372019, 1374684, 1381348, 1652056, 2466336, 2833705 and 156 more]; ADAP1 [PMID 1652056, 7982920, 8052307, 9029085, 9307042, 9593664 and 24 more]; AKT1 [PMID 1372019, 1374684, 1381348, 1652056, 2466336, 2833705 and 188 more]; AKT2 [PMID 1372019, 1374684, 1381348, 1652056, 2466336, 2833705 and 154 more]; AKT3 [PMID 1372019, 1374684, 1381348, 1652056, 2466336, 2833705 and 149 more]; APC, ARHGEF4 [PMID 1652056, 7982920, 8052307, 9029085, 9307042, 9593664 and 24 more]; ARAP3 [PMID 1652056, 7982920, 8052307, 9029085, 9307042, 9593664 and 24 more]; ARF6 [PMID 1652056, 7982920, 8052307, 9029085, 9307042, 9593664 and 27 more]; ARFGAP1 [PMID 1708307, 8125934, 8316840, 8903320, 9115251, 9388229 and 14 more]; BRK1, CYFIP2, NCKAP1, WASF2 [PMID 1372019, 1374684, 1381348, 1652056, 2466336, 2833705 and 164 more]; BTK [PMID 1372019, 1374684, 1381348, 1652056, 2466336, 2833705 and 161 more]; CALM1, CALM2, CALM3 [PMID 1708307, 8125934, 8316840, 8903320, 9115251, 9398617 and 16 more]; CHN2 [PMID 1708307, 8125934, 8316840, 8903320, 9115251, 9398617 and 14 more]; CYTH1 [PMID 1652056, 7982920, 8052307, 9029085, 9072969, 9307042 and 25 more]; CYTH2 [PMID 1652056, 7982920, 8052307, 9029085, 9072969, 9307042 and 27 more]; CYTH3 [PMID 1652056, 7982920, 8052307, 9029085, 9072969, 9307042 and 28 more]; DOK1 [PMID 1652056, 7982920, 8052307, 9029085, 9307042, 9593664 and 25 more]; EPS8 [PMID 1652056, 7982920, 8052307, 9029085, 9307042, 9593664 and 29 more]; GAB1 [PMID 1372019, 1374684, 1381348, 1652056, 2466336, 2833705 and 152 more]; GSN [PMID 1652056, 7982920, 8052307, 8744948, 9029085, 9307042 and 24 more]; HRAS [PMID 1371879, 1377053, 1379346, 1549362, 1569084, 1652056 and 202 more]; ITK [PMID 1652056, 7518558, 7982920, 8052307, 8629002, 8630736 and 29 more]; KRAS [PMID 1371879, 1377053, 1569084, 1708307, 1721591, 1898771 and 117 more]; MTOR [PMID 1652056, 7982920, 8052307, 9029085, 9307042, 9593664 and 27 more]; NFATC2 [PMID 1708307, 8125934, 8316840, 8903320, 9115251, 9398617 and 14 more]; NRAS [PMID 1371879, 1377053, 1379346, 1569084, 1708307, 1721591 and 125 more]; PDPK1 [PMID 1372019, 1374684, 1381348, 1652056, 2466336, 2833705 and 151 more]; PIK3CA [PMID 1375946, 1381348, 1652056, 1718989, 7499247, 7513258 and 55 more]; PRKCA [PMID 1374290, 1376928, 1599430, 1705565, 1708307, 2011584 and 47 more].
- VAV1 changes the state of PRKCB [PMID 1374290, 1376928, 1599430, 1705565, 1708307, 2011584 and 38 more]; PRKCD [PMID 1374290, 1376928, 1599430, 1705565, 1708307, 2011584 and 47 more]; PRKCE [PMID 1374290, 1376928, 1599430, 1705565, 1708307, 2011584 and 38 more]; PRKCG [PMID 1374290, 1376928, 1599430, 1705565, 1708307, 2011584 and 28 more]; PRKCH [PMID 1374290, 1376928, 1599430, 1705565, 1708307, 2011584 and 25 more]; PRKCQ [PMID 1374290, 1376928, 1599430, 1705565, 1708307, 2011584 and 40 more]; PRRT2 [PMID 1708307, 8125934, 8316840, 8903320, 9115251, 9398617 and 15 more]; RAC1 [PMID 1372019, 1374684, 1381348, 1652056, 2466336, 2833705 and 385 more]; RASGRP1 [PMID 1374290, 1376928, 1599430, 1705565, 1708307, 2011584 and 41 more]; RASGRP2 [PMID 1374290, 1376928, 1599430, 1705565, 1708307, 2011584 and 35 more]; RRAS [PMID 1708307, 8125934, 8316840, 8903320, 9115251, 9228027 and 22 more]; SGK1 [PMID 1652056, 7982920, 8052307, 9029085, 9307042, 9593664 and 25 more]; SOS1 [PMID 1372019, 1374684, 1381348, 1652056, 2466336, 2833705 and 158 more]; TRPC3 [PMID 1374290, 1376928, 1599430, 1705565, 1708307, 2011584 and 36 more]; VAV2 [PMID 1372019, 1374684, 1381348, 1652056, 2466336, 2833705 and 152 more].
- YES1 changes the state of ARFGAP1 [PMID 1708307, 8125934, 8316840, 8903320, 9115251, 9388229 and 14 more]; CALM1, CALM2, CALM3 [PMID 1708307, 8125934, 8316840, 8903320, 9115251, 9398617 and 16 more]; CHN2 [PMID 1708307, 8125934, 8316840, 8903320, 9115251, 9398617 and 14 more]; HRAS [PMID 1379346, 1708307, 7637786, 7684828, 7828890, 8125934 and 44 more]; KRAS [PMID 1708307, 8125934, 8316840, 8903320, 9115251, 9398617 and 18 more]; NFATC2 [PMID 1708307, 8125934, 8316840, 8903320, 9115251, 9398617 and 14 more]; NRAS [PMID 1379346, 1708307, 8125934, 8316840, 8903320, 9115251 and 24 more]; PRKCA [PMID 1334462, 1708307, 2196173, 8125934, 8316840, 8319594 and 26 more]; PRKCB [PMID 1334462, 1708307, 2196173, 8125934, 8316840, 8319594 and 20 more]; PRKCD [PMID 1334462, 1708307, 2196173, 7499357, 7935392, 8125934 and 35 more]; PRKCE [PMID 1334462, 1708307, 2196173, 7737351, 8125934, 8316840 and 25 more]; PRKCG [PMID 1708307, 8125934, 8316840, 8319594, 8903320, 9115251 and 16 more]; PRKCH [PMID 1708307, 8125934, 8316840, 8319594, 8903320, 9115251 and 14 more]; PRKCQ [PMID 1334462, 1708307, 2196173, 3919143, 8125934, 8316840 and 27 more]; PRRT2 [PMID 1708307, 8125934, 8316840, 8903320, 9115251, 9398617 and 15 more]; RASGRP1 [PMID 1334462, 1708307, 2196173, 8125934, 8316840, 8903320 and 21 more]; RASGRP2 [PMID 1334462, 1708307, 2196173, 8125934, 8316840, 8903320 and 21 more]; RRAS [PMID 1708307, 7997267, 8125934, 8316840, 8903320, 9032297 and 26 more]; TRPC3 [PMID 1334462, 1708307, 2196173, 8125934, 8316840, 8903320 and 19 more].
- ZAP70 changes the state of ARFGAP1 [PMID 1708307, 8125934, 8316840, 8903320, 9115251, 9388229 and 14 more]; CALM1, CALM2, CALM3 [PMID 1708307, 1883394, 8125934, 8316840, 8903320, 9115251 and 31 more]; CHN2 [PMID 1708307, 8125934, 8316840, 8903320, 9115251, 9398617 and 14 more]; HRAS [PMID 1379346, 1708307, 7637786, 7684828, 7828890, 8125934 and 44 more]; KRAS [PMID 1708307, 8125934, 8316840, 8903320, 9115251, 9398617 and 16 more]; NFATC2 [PMID 1708307, 1883394, 8125934, 8316840, 8903320, 9115251 and 32 more]; NRAS [PMID 1379346, 1708307, 8125934, 8316840, 8903320, 9115251 and 24 more]; PRKCA [PMID 1708307, 1883394, 8125934, 8316840, 8319594, 8486706 and 37 more]; PRKCB [PMID 1708307, 1883394, 8125934, 8316840, 8319594, 8903320 and 33 more]; PRKCD [PMID 1708307, 1883394, 7935392, 8125934, 8316840, 8319594 and 37 more]; PRKCE [PMID 1708307, 7737351, 8125934, 8316840, 8319594, 8486706 and 20 more]; PRKCG [PMID 1708307, 1883394, 8125934, 8316840, 8319594, 8903320 and 31 more]; PRKCH [PMID 1708307, 8125934, 8316840, 8319594, 8903320, 9115251 and 14 more]; PRKCQ [PMID 1708307, 3919143, 8125934, 8316840, 8319594, 8903320 and 20 more]; PRRT2 [PMID 1708307, 1883394, 8125934, 8316840, 8903320, 9115251 and 30 more]; RASGRP1 [PMID 1708307, 8125934, 8316840, 8903320, 9115251, 9398617 and 15 more]; RASGRP2 [PMID 1708307, 1883394, 8125934, 8316840, 8903320, 9115251 and 30 more]; RRAS [PMID 1708307, 8125934, 8316840, 8903320, 9115251, 9228027 and 22 more]; TRPC3 [PMID 1708307, 8125934, 8316840, 8903320, 9115251, 9398617 and 14 more].
- GRK2 controls phosphorylation of CXCR1 [PMID 7578017, 9553132, 10347185, 12626541].
- PDPK1 controls phosphorylation of AKT1 [PMID 7637810, 8524413, 8617294, 8978681, 9065430, 9094314 and 1399 more].
- DNM1 controls transport of ARRB1, CXCL8 [PMID 8702597, 9726994, 10196223, 10347185, 10623425, 12411301 and 3 more]; ARRB2 [PMID 8702597, 9726994, 10085139, 10196223, 10347185, 10623425 and 8 more]; CXCR1 [PMID 8702597, 9726994, 10347185, 10623425, 12626541, 15028716].
- Each of MTG1, RAB5A controls transport of ARRB1, ARRB2, CXCL8 [PMID 8702597, 9726994, 10196223, 10347185, 10623425, 12411301 and 3 more]; CXCR1 [PMID 8702597, 9726994, 10347185, 10623425, 12626541, 15028716].
- PDPK1 controls transport of AKT1 [PMID 8524413, 8617294, 8978681, 9065430, 9094314, 9108028 and 28 more].
- Each of BLK, CBL, FGR, FYN, GRAP2, HCK, ITK, KIRREL1, LAT, LCK, LCP2, NPHS1, NPHS2, PDGFB, PDGFRB, SRC, VAV1, YES1, ZAP70 controls production of 1D-myo-inositol 1,4,5-trisphosphate [PMID 1708307, 8125934, 8316840, 8903320, 9115251, 9398617 and 13 more].
- Each of BLNK, BTK, LYN, SYK controls production of 1D-myo-inositol 1,4,5-trisphosphate [PMID 1319997, 1708307, 2558572, 3144974, 8125934, 8316840 and 20 more].
- Each of PLCB1, PLCB2, PLCB3 controls production of 1D-myo-inositol 1,4,5-trisphosphate [PMID 1319997, 1328213, 1708307, 2558572, 3144974, 7683662 and 35 more].
- PLCG1 controls production of 1D-myo-inositol 1,4,5-trisphosphate [PMID 1319997, 1708307, 2558572, 3144974, 7486687, 8050374 and 34 more].
- PLCG2 controls production of 1D-myo-inositol 1,4,5-trisphosphate [PMID 1319997, 1708307, 2558572, 3144974, 8125934, 8316840 and 28 more].
- Found in complexes with one another: CBL, GNB1, GNG2, PIK3CG, PIK3R6 [PMID 7972043, 9238069, 10358071, 10518015, 14681455, 15782186 and 6 more].
- Found in complexes with one another: GNA14, GNB1, GNG2.
- Found in complexes with one another: GNA15, GNB1, GNG2.
- Found in complexes with one another: GNAI2, GNB1, GNG2 [PMID 16172123].
- Found in complexes with one another: ARRB1, CXCL8, CXCR1, FGR [PMID 14734786, 15561601].
- Found in complexes with one another: ARRB2, CXCL8, CXCR1, HCK.
- Found in complexes with one another: ARRB1, CXCL8, CXCR1, LYN.
- Found in complexes with one another: ARRB1, HCK.
- Found in complexes with one another: ARRB2, FGR.
- Found in complexes with one another: ARRB2, LYN.
- Found in complexes with one another: DNM1, MTG1.
- Found in complexes with one another: GNA14, MTG1.
- Found in complexes with one another: GNA15, MTG1.
- Found in complexes with one another: GNAI2, MTG1.
- Found in complexes with one another: MTG1, RAB5A.